pyrrolnitrin biosynthesis (MetaCyc pathway; reactions matched in BKMS-react)

- tryptophan 7-halogenase (EC 1.14.19.9): tryptophan + FADH2 + chloride + O2 + H+ = 7-chloro-L-tryptophan + FAD + 2 H2O
   note: natural substrates
   ids: MetaCyc RXN-10842; SABIO-RK 14708; BRENDA BR48866
-  (EC 1.14.19): Monodechloroaminopyrrolnitrin + FADH2 + Cl- + Oxygen + H+ <=> Aminopyrrolnitrin + FAD + 2 H2O
   note: The reaction cannot be balanced because the original literature does not specify the exact reaction |CITS: [9537395]| and in |CITS: [17924666]|.; natural substrates
   ids: MetaCyc RXN-11793
-  (EC 1.14.13): Aminopyrrolnitrin + 2 NADPH + 2 Oxygen + 2 H+ <=> Pyrrolnitrin + 2 NADP+ + 2 H2O
   note: A reaction mechanism has been proposed for PrnD that involves two monooxygenation steps and one dehydrogenation step with hydroxylamine and nitroso compound intermediates |CITS: [16342311]|.; natural substrates
   ids: MetaCyc RXN-11794
-  (EC 1.14.13): aminopyrrolnitrin + dioxygen + NADH + H+ = pyrrolnitrin + NAD+ + H2O
   note: A reaction mechanism has been proposed for PrnD that involves two monooxygenation steps and one dehydrogenation step with hydroxylamine and nitroso compound intermediates |CITS: [16342311]|.; natural substrates
   ids: MetaCyc RXN-11794_WOP
-  (EC 1.14.19): 7-chloro-L-tryptophan + dioxygen + reduced two electron carrier = monodechloroaminopyrrolnitrin + CO2 + H2O + oxidized electron carrier
   note: This reaction cannot be balanced because the original literature does not specify the exact reaction |CITS: [17924666][20421301]|.; natural substrates, generic
   ids: MetaCyc RXN-11795
Gene names in square brackets are Swiss-Prot proteins with that EC number.